butein
Rattus norvegicus, Comparative Toxicogenomics Database, MeSH C040918

Effects on cell and tissue processes:
- butein inhibits the reaction [Epinephrine results in increased lipid catabolic process], in Adipocytes (PMID 1384499)
